MNXR149000: 3alpha-hydroxy-5beta-pregnane-20-one:NADP+ oxidoreductase (B-specific)

Reaction: 3alpha-hydroxy-5beta-pregnan-20-one + NADP(+) = H(+) + 5beta-pregnan-3,20-dione + NADPH
Mass and charge balanced.
Compounds:
- 3alpha-hydroxy-5beta-pregnan-20-one (MNXM1369259; chebi:1712), C21H34O2, charge 0, SMILES CC(=O)[C@H]1CC[C@H]2[C@@H]3CC[C@@H]4C[C@H](O)CC[C@]4(C)[C@H]3CC[C@]12C
- NADP(+) (MNXM5; chebi:58349), C21H25N7O17P3, charge -3, SMILES NC(=O)C1=CC=C[N+]([C@@H]2O[C@H](COP(=O)([O-])OP(=O)([O-])OC[C@H]3O[C@@H](N4C=NC5=C4N=CN=C5N)[C@H](OP(=O)([O-])[O-])[C@@H]3O)[C@@H](O)[C@H]2O)=C1
- H(+) (MNXM1; mnx:PROTON), H, charge 1, SMILES [H+]
- 5beta-pregnan-3,20-dione (MNXM729569; chebi:30154), C21H32O2, charge 0, SMILES CC(=O)[C@H]1CC[C@H]2[C@@H]3CC[C@@H]4CC(=O)CC[C@]4(C)[C@H]3CC[C@]12C
- NADPH (MNXM738702; chebi:57783), C21H26N7O17P3, charge -4, SMILES NC(=O)C1=CN([C@@H]2O[C@H](COP(=O)([O-])OP(=O)([O-])OC[C@H]3O[C@@H](N4C=NC5=C4N=CN=C5N)[C@H](OP(=O)([O-])[O-])[C@@H]3O)[C@@H](O)[C@H]2O)C=CC1
EC numbers: 1.1.1.149 (20alpha-hydroxysteroid dehydrogenase); 1.1.1.209 (3(or 17)alpha-hydroxysteroid dehydrogenase); 1.1.1.213 (3alpha-hydroxysteroid dehydrogenase (Re-specific)); 1.1.1.357 (3alpha-hydroxysteroid 3-dehydrogenase); 1.1.1.50 (3alpha-hydroxysteroid 3-dehydrogenase (Si-specific))

The same reaction in each source database:
- KEGG R04846 (3alpha-hydroxy-5beta-pregnane-20-one:NADP+ oxidoreductase (B-specific)): Pregnanolone + NADP+ <=> 5beta-Pregnane-3,20-dione + NADPH + H+
- Rhea 69016: 3alpha-hydroxy-5beta-pregnan-20-one + NADP(+) = 5beta-pregnan-3,20-dione + NADPH + H(+)
- SABIO-RK 4491: NADP+ + 3alpha-Hydroxy-5beta-pregnane-20-one = H+ + NADPH + 5beta-Pregnane-3,20-dione
- ModelSEED rxn03315 (3alpha-Hydroxy-5beta-pregnane-20-one:NADP+ oxidoreductase (B-specific); (B-specific); 3alpha-Hydroxy-5beta-pregnane-20-one:NADP+ oxidoreductase; R04846): NADP + 3alpha-Hydroxy-5beta-pregnane-20-one = NADPH + H+ + 5beta-Pregnane-3,20-dione
